Pathway figure: Signal transduction mechanism of PACAP receptor
Paper: Effects of PACAP on Schwann Cells: Focus on Nerve Injury. Grazia Maugeri, et al. Int J Mol Sci. 2020 Nov;21(21):8233. PMC7663204, F3

Caption: Signal transduction mechanism of PACAP receptor. The PAC1 receptor is able to engage Gs/Gq signaling pathways. PAC1 receptor mediated Gs activation stimulates AC via cAMP to promote MEK/ERK activation. The intracellular cAMP formation is also responsible of EGFR phosphorylation. PAC1 receptor mediated Gq activation stimulates PLC leading to DAG and IP3 activation. DAG activates PKC stimulating PI3k/Akt signaling pathway, whereas IP3 causes the Ca2+ release from endoplasmic reticulum. Both MAPK/ERK and PI3K/Akt pathways mediate cell proliferation, differentiation, and survival by inducing transcription of different genes, such as CREB. AC, adenylyl cyclase; cAMP, cyclic adenosine monophosphate; CREB, cAMP response element-binding protein; DAG, diacylglycerol; EGFR, epidermal growth factor receptor; ERK, extracellular signal-regulated kinase; IP3, inositol-1,4,5-triphosphate; MEK, mitogen-activated protein kinase kinase; PACAP, pituitary adenylate cyclase-activating polypeptide; PAC1R, PAC1 receptor; PI3K, phosphatidylinositol 3 kinase; PLC, phospholipase C; PKC, protein kinase C.
